Organism: Staphylococcus epidermidis (strain ATCC 35984 / DSM 28319 / BCRC 17069 / CCUG 31568 / BM 3577 / RP62A)

Sub-pathway: AMP from ADP
Step 1 of 1: Adenylate kinase, gene adk (SERP1810), UniProt Q5HM20, EC 2.7.4.3
  AMP + ATP = 2 ADP [RHEA:12973]
  Location: Cytoplasm
  Function: Catalyzes the reversible transfer of the terminal phosphate group between ATP and AMP. Plays an important role in cellular energy homeostasis and in adenine nucleotide metabolism.
  Evidence for the pathway: by sequence model

Sub-pathway: AMP from adenine
Step 1 of 1: Adenine phosphoribosyltransferase, gene apt (SERP1198), UniProt Q5HNR6, EC 2.4.2.7
  AMP + diphosphate = 5-phospho-alpha-D-ribose 1-diphosphate + adenine [RHEA:16609]
  Location: Cytoplasm
  Function: Catalyzes a salvage reaction resulting in the formation of AMP, that is energically less costly than de novo synthesis.
  Evidence for the pathway: by sequence model

Pathway: AMP biosynthesis via salvage pathway (purine metabolism) in Staphylococcus epidermidis (strain ATCC 35984 / DSM 28319 / BCRC 17069 / CCUG 31568 / BM 3577 / RP62A).
